Tspan32 (MGI:MGI:1350360)
Organism: Mus musculus
Type: Gene Ontology causal activity model

Annotated activities:
- Tspan32 acts causally upstream of or within hemostasis [mutant phenotype: PMID 16720835]
- Tspan32 acts causally upstream of or within cytoskeleton organization [mutant phenotype: PMID 16720835]
- Tspan32 acts causally upstream of or within negative regulation of myeloid dendritic cell activation [genetic interaction: PMID 20709950]
- Tspan32 acts causally upstream of or within integrin-mediated signaling pathway [mutant phenotype: PMID 16720835]
- Tspan32 has no recorded molecular function [no data found: GO_REF:0000015]
- Tspan32 acts causally upstream of or within blood coagulation [mutant phenotype: PMID 16720835]
- Tspan32 acts causally upstream of or within regulation of defense response to virus [genetic interaction: PMID 20709950]
- Tspan32 acts causally upstream of or within negative regulation of cell population proliferation [genetic interaction: PMID 20709950]
- Tspan32 acts causally upstream of or within platelet aggregation [mutant phenotype: PMID 16720835]
- Tspan32 acts causally upstream of or within defense response to protozoan [genetic interaction: PMID 20709950]
Other statements:
- Tspan32 (located in cell surface (part of platelet)) [direct assay: PMID 16720835]
- Tspan32 (located in intracellular anatomical structure) [direct assay: PMID 11745345]
- Tspan32 (part of integrin alphaIIb-beta3 complex) [direct assay: PMID 16720835]